S-Glutathionyl-L-cysteine (cpd12732) in ModelSEED biochemistry

formula C13H21N4O8S2, charge -1, mass 0.0; SMILES [NH3+][C@@H](CCC(=O)N[C@@H](CSSC[C@H]([NH3+])C(=O)[O-])C(=O)NCC(=O)[O-])C(=O)[O-]; InChIKey BNRXZEPOHPEEAS-FXQIFTODSA-M

Synonyms: (glutathion-S-yl)-L-cysteine; cysteine-glutathione disulfide; glutathione-L-cysteine mixed-disulfide

KEGG C05526; MetaCyc CPD-921

Formed in:
- NADP + GSH + L-Cysteine <=> NADPH + H+ + S-Glutathionyl-L-cysteine (rxn05910, EC 1.8.1.10, 1.8.1.9)
- H2O + GSH + L-Selenocysteine => Sulfate + 3 H+ + S-Glutathionyl-L-cysteine (rxn19874)
- GSH + L-Selenocysteine => Sulfate + S-Glutathionyl-L-cysteine (rxn39473)
- H2O + GSH + L-Selenocysteine + Acceptor <=> Sulfate + H+ + S-Glutathionyl-L-cysteine + Donor-H2 (rxn41332)
Consumed in:
- Sulfate + S-Glutathionyl-L-cysteine <=> GSH + S-sulfocysteine (rxn06800, EC 1.8.4.3)